Possible Homo sapiens genes, matched automatically to the figure's text: PTEN, PDK1, RHEB, TSC2, MTOR
Possible Mus musculus genes, matched automatically to the figure's text: Pten, Pdk1, Rheb, Tsc2, Mtor, Rictor

Caption: Overview of PI3K/Akt/mTOR signaling pathway.
Paper: Ethnomedicinal uses of Indian spices used for cancer treatment: A treatise on structure-activity relationship and signaling pathways. Neetu Singh, et al. Curr Res Food Sci. 2022;5:1845-1872. PMC9579211, F3
Pathway figure: Ethnomedicinal uses of Indian spices used for cancer treatment: A treatise on structure-activity relationship and signaling pathways
